Pathway: AMP biosynthesis via salvage pathway
Organism: Methanococcus maripaludis (strain C5 / ATCC BAA-1333)

Class: Purine metabolism

Sub-pathway: AMP from adenine
Step 1 of 1: Adenine phosphoribosyltransferase, gene apt1 (MmarC5_0915), UniProt A4FYD7, EC 2.4.2.7
  AMP + diphosphate = 5-phospho-alpha-D-ribose 1-diphosphate + adenine [RHEA:16609]
  Location: Cytoplasm
  Evidence for the pathway: by sequence model
